Pathway figure: Homeostatic and leukemic expression of receptors, signaling proteins, and transcription factors along the B cell pathway
Paper: Signaling Proteins and Transcription Factors in Normal and Malignant Early B Cell Development. Patricia Pérez-Vera, et al. Bone Marrow Res. 2011;2011:502751. PMC3200079, Figure 3
Candidate Homo sapiens genes, from OCR of the figure and alias matching: PREB, IL7R, EBF1, PAX5, CD19, JAK1, JAK2

Caption: Homeostatic and leukemic expression of receptors, signaling proteins, and transcription factors along the B cell pathway. Developmental stages are indicated starting with the hematopoietic stem cell (HSC), the common lymphoid progenitor (CLP), and into the B cell pathway, stages proB, preB, and mature B cells. Normal gene expression along the developmental pathway is indicated with blue bars, and expression dependency between proteins is indicated with arrows. Most common modified forms of these receptors, signaling proteins, and transcription factors associated with acute lymphoblastic leukemia are also indicated.
